Deoxyribonucleoside kinases
Organism: Homo sapiens
Source: HGNC, mainclass

Members (4):
- DCK, DGUOK, TK1, TK2